SLC27A2 (solute carrier family 27 (fatty acid transporter), member 2)
Signalling relations curated in SPIKE. Organism: Homo sapiens.

Interacts with: YWHAZ [PMID 15161933]